Organism: Pseudomonas syringae pv. syringae (strain B728a)

Member: Phosphatidylglycerol--prolipoprotein diacylglyceryl transferase, gene lgt (Psyr_4841), UniProt Q4ZLV4, EC 2.5.1.145
  L-cysteinyl-[prolipoprotein] + a 1,2-diacyl-sn-glycero-3-phospho-(1'-sn-glycerol) = an S-1,2-diacyl-sn-glyceryl-L-cysteinyl-[prolipoprotein] + sn-glycerol 1-phosphate + H(+) [RHEA:56712]
  Location: Cell inner membrane; Multi-pass membrane protein
  Evidence for the pathway: by sequence model

Pathway: lipoprotein biosynthesis (diacylglyceryl transfer) (protein modification) in Pseudomonas syringae pv. syringae (strain B728a).
